Cyclic GMP
Oryctolagus cuniculus, Comparative Toxicogenomics Database, MeSH D006152

Cyclic GMP results in increased expression of protein:
- PTGS2 (PMID 10894794)

Interactions in context:
- [Naphazoline affects the activity of NISCH protein] which results in increased abundance of Cyclic GMP (PMID 12037379)
- NOS3 protein results in increased abundance of Cyclic GMP (PMID 14736551)
- NPPB protein results in increased abundance of Cyclic GMP (PMID 9194512)
- Cyclic GMP inhibits the reaction [7-nitroindazole results in decreased expression of PTGS2 protein] (PMID 10894794)
